Signaling pathway involved in uric acid-induced myocardial hypertrophy
Potential risk of hyperuricemia: leading cardiomyocyte hypertrophy by inducing autophagy. Xiao-Jie Zhang, et al. Am J Transl Res. 2020;12(5):1894-1903. PMC7269983, F6

Schematic diagram of the signaling pathway involved in uric acid-induced myocardial hypertrophy. Uric acid induces phosphorylation and activation of AMPK, which further phosphorylates ULK1. Activation of ULK1 increases autophagy activity, which ultimately contributes to myocardial hypertrophy.
